Compound: Lucidin omega-methyl ether
KEGG compound C10370
Also called: 2-(Methoxymethyl)-1,3-dihydroxyanthraquinone

Properties
  Formula: C16H12O5
  Exact mass: 284.0685
  Mol weight: 284.26

Classification
  Lipids > PK  Polyketides > PK13 Aromatic polyketides > PK1304 Anthracenes and phenanthrenes
  Phytochemical compounds > Polyketides > Anthraquinones > Anthraquinone type

Cross-references
  CAS: 79560-36-4
  PubChem: 12556
  KNApSAcK: C00002839
  NIKKAJI: J490.255F
